SynGO synapse annotation of Syt1
GO-CAM causal activity model. Organism: Rattus norvegicus.
Rationale: Figure 1D: Quantitative analysis of synaptotagmin 1 immunogold labeling over presynaptic terminal cytoplasm at synapses in the hippocampus of synaptotagmin 1 KO and WT mice. Figure 2A: Ultrastructural examination by immunogold EM show SYT1 localization to the presynaptic cytosol, presynaptic active zone, PSD, postsynaptic cytosol and the postsynaptic membrane (quantified in figure 3) Figure 2B: Ultrastructural examination by immunogold EM shows association of SYT1 to postsynaptic vesicles. Figure 2D-I: confirmation of postsynaptic localization of SYT1 with IF on dissociated hippocampal culture, co-staining with PSD95.. Experimental description: From M&M: "Anti-synaptotagmin 1 was raised in rabbit and used at for electron microscopy, light microscopy and immunofluorescence. Anti-synaptotagmin 1 (Millipore, MA, Cat#AB5600) was used for EM." Antibody specificity control shown in Figure 1.
Gene products: Syt1

Annotated activities:
1. activity of Syt1 [PMID 28686803]
   occurs in: postsynaptic cytosol (part of hippocampal formation) [PMID 28686803]